Relations of Homo sapiens APAF1 in PhosphoSitePlus, through Pathway Commons

APAF1 has its phosphorylation controlled by RPS6KA1 [PMID 22246185].